RHEA:18093: dihydropyrimidine dehydrogenase (NADP(+))

Enzyme classification: EC 1.3.1.2, dihydropyrimidine dehydrogenase (NADP(+))
Equation: 5,6-dihydrouracil + NADP(+) = uracil + NADPH + H(+)
Left side:
- 5,6-dihydrouracil: CHEBI:15901; formula C4H6N2O2, charge 0; SMILES O=C1CCNC(=O)N1
- NADP(+) [NADP(3−)]: CHEBI:58349; formula C21H25N7O17P3, charge -3; SMILES NC(=O)c1ccc[n+]([C@@H]2O[C@H](COP(=O)([O-])OP(=O)([O-])OC[C@H]3O[C@@H](n4cnc5c(N)ncnc54)[C@H](OP(=O)([O-])[O-])[C@@H]3O)[C@@H](O)[C@H]2O)c1
Right side:
- uracil: CHEBI:17568; formula C4H4N2O2, charge 0; SMILES O=c1cc[nH]c(=O)[nH]1
- NADPH [NADPH(4−)]: CHEBI:57783; formula C21H26N7O17P3, charge -4; SMILES NC(=O)C1=CN([C@@H]2O[C@H](COP(=O)([O-])OP(=O)([O-])OC[C@H]3O[C@@H](n4cnc5c(N)ncnc54)[C@H](OP(=O)([O-])[O-])[C@@H]3O)[C@@H](O)[C@H]2O)C=CC1
- H(+) [hydron]: CHEBI:15378; formula H, charge 1; SMILES [H+]
Reaction SMILES (left to right): O=C1CCNC(=O)N1.NC(=O)C1=CC=C[N+]([C@@H]2O[C@H](COP(=O)([O-])OP(=O)([O-])OC[C@H]3O[C@@H](N4C=NC5=C4N=CN=C5N)[C@H](OP(=O)([O-])[O-])[C@@H]3O)[C@@H](O)[C@H]2O)=C1>>O=C1C=CNC(=O)N1.NC(=O)C1=CN([C@@H]2O[C@H](COP(=O)([O-])OP(=O)([O-])OC[C@H]3O[C@@H](N4C=NC5=C4N=CN=C5N)[C@H](OP(=O)([O-])[O-])[C@@H]3O)[C@@H](O)[C@H]2O)C=CC1.[H+]
Status: approved, chemically balanced.
Gene Ontology function: GO:0017113 dihydropyrimidine dehydrogenase (NADP+) activity
Cross-references: Reactome R-HSA-73585.4; MetaCyc 1.3.1.2-RXN; KEGG R00978

Enzymes curated in Swiss-Prot (12 proteins, 12 organisms):
- Homo sapiens (Human): DPYD, Dihydropyrimidine dehydrogenase [NADP(+)] (Q12882; physiological direction right-to-left; experimental; PMID:1512248)
- Sus scrofa (Pig): DPYD, Dihydropyrimidine dehydrogenase [NADP(+)] (Q28943; physiological direction right-to-left; experimental; PMID:20831907, PMID:33755421, PMID:34032117, PMID:36681231, PMID:8083224, PMID:9860876)
- Arabidopsis thaliana (Mouse-ear cress): PYD1, Dihydropyrimidine dehydrogenase (NADP(+)), chloroplastic (Q9LVI9; physiological direction right-to-left; by similarity)
- Bos taurus (Bovine): DPYD, Dihydropyrimidine dehydrogenase [NADP(+)] (Q28007; physiological direction right-to-left; by similarity)
- Caenorhabditis briggsae: dpyd-1, Dihydropyrimidine dehydrogenase [NADP(+)] (A8XKG6; physiological direction right-to-left; by similarity)
- Caenorhabditis elegans: dpyd-1, Dihydropyrimidine dehydrogenase [NADP(+)] (Q18164; physiological direction right-to-left; by similarity)
- Danio rerio (Zebrafish) (Brachydanio rerio): dpyd, Dihydropyrimidine dehydrogenase [NADP(+)] (Q6NYG8; physiological direction right-to-left; by similarity)
- Dictyostelium discoideum (Social amoeba): pyd1, Dihydropyrimidine dehydrogenase [NADP(+)] (Q55FT1; physiological direction right-to-left; by similarity)
- Drosophila melanogaster (Fruit fly): su(r), Dihydropyrimidine dehydrogenase [NADP(+)] su(r) (Q9W374; physiological direction right-to-left; by similarity)
- Mus musculus (Mouse): Dpyd, Dihydropyrimidine dehydrogenase [NADP(+)] (Q8CHR6; physiological direction right-to-left; by similarity)
- Pongo abelii (Sumatran orangutan) (Pongo pygmaeus abelii): DPYD, Dihydropyrimidine dehydrogenase [NADP(+)] (Q5R895; physiological direction right-to-left; by similarity)
- Rattus norvegicus (Rat): Dpyd, Dihydropyrimidine dehydrogenase [NADP(+)] (O89000; physiological direction right-to-left; by similarity)

Literature: PMID:20831907, PMID:19413687, PMID:8429016, PMID:8366081, PMID:8806723, PMID:7451435, PMID:9860876, PMID:1734873, PMID:2198281
